Caption: The lipid metabolic network was compiled using Candida genome database (www.candidagenome.org) and references therein. Enzymes are annotated by gene name. The green color depicts the lipid classes that were identified and quantified for AS/AR isolates.
Paper: Comparative Lipidomics of Azole Sensitive and Resistant Clinical Isolates of Candida albicans Reveals Unexpected Diversity in Molecular Lipid Imprints. Ashutosh Singh, et al. PLoS One. 2011;6(4):e19266. PMC3084813, Figure 7
Pathway figure: Comparative Lipidomics of Azole Sensitive and Resistant Clinical Isolates of Candida albicans Reveals Unexpected Diversity in Molecular Lipid Imprints
